Reaction: sn-glycerol 3-phosphocholine (MNXM1369256) + an aldehyde (MNXM277) = a 1-(1-alkenyl)-sn-glycero-3-phosphocholine (MNXM730074) + H2O (WATER)
Not balanced or not checked.

The same reaction in each source database:
- ModelSEED: H2O + 1-Alkenylglycerophosphocholine = Glycerophosphocholine + RCHO

Names: 1-(1-Alkenyl)-sn-glycero-3-phosphocholine aldehydohydrolase; R02745; lysoplasmalogenase
EC numbers: 3.3.2.2 (lysoplasmalogenase)
Source identifiers: ModelSEED rxn06232
MetaNetX MNXR147784
